Organism: Homo sapiens
Source: CORUM
Cell line: HEK293 cells
Purification: coimmunoprecipitation; confocal microscopy
Reference: PMID 22778874

Subunits (2):
- NTSR1 (neurotensin receptor 1): Neurotensin receptor type 1
- DRD2 (dopamine receptor D2): D(2) dopamine receptor

Complex: DRD2(long)-NTSR1 complex
DRD2 is alternatively spliced, the variant in this complex is DRD2L (long).
Synonyms: DRD2L-NTSR1 complex
Functions: G protein-coupled receptor signaling pathway; G protein-coupled dopamine receptor signaling pathway; G protein-coupled neurotensin receptor activity
Disease: Dopaminergic systems have been described to functionally interact with the neuromodulatory peptide neurotensin (NT, pE-L-Y-E-N-K-P-R-R-P-Y-I-L) which is suggested to play a role in the pathophysiology of brain diseases including schizophrenia, Parkinson’s disease, and Morbus Alzheimer (PMID: 22778874).
Drugs: Coexpression of the dopamine D2L receptor and the neurotensin receptor subtype NTS1 in human embryonic kidney cells (HEK293 cells) leads to physical interaction at a molecular level. In this in vitro system, a trans-inhibitory effect on the agonist binding affinity of D2 receptor was observed in the presence of neurotensin. As a representative for dopamine D2 receptor antagonists, the classical antipsychotic drug haloperidol was chosen. Haloperidol was not able to significantly alter binding affinity of the D2L receptor in the D2L/NTS1 coexpressing system. In the presence of neurotensin, the dopamine D2 receptor agonist FAUC 326 displayed a 34-fold decrease of binding affinity in HEK cells coexpressing DRD2 and NTSR1. The physiological implication of different NT and NTS1 concentrations depending on the brain region may lead to an individual in vivo activity for drugs. Whereas aripiprazole and FAUC 335 will have very similar biological activity in D2L expressing tissue of the CNS, the two test compounds will behave differently in brain areas coexpressing D2L and NTS1. Such a heteromerization-based functional selectivity might play an important role in neuropathophysiology of Parkinson’s disease. With regard to the increased neurotensin brain levels in the substantia nigra of parkinsonian patients, the transmodulatory effects described might have an impact of the therapy with classical dopamine receptor agonists (PMID: 22778874).
